A compound

Properties:
  Formula: C11H21O15P2R

Reactions:
  Nucleoside triphosphate + alpha-D-Aldose 1-phosphate <=> Diphosphate + this compound (R03149, EC 2.7.7.28)

The compound described above: NDP-hexose
KEGG compound C01600

Comment:
  Generic compound in reaction hierarchy

Cross-references:
  PubChem: 4754
